Cytoplasmic ribosomal proteins
Caenorhabditis elegans pathway, WikiPathways WP540
Classified as: ribosome biogenesis pathway

Cytoplasmic ribosomal proteins listed for the 60S and 40S subunits.


Also drawn, without a connecting line: rpl-3; rpl-22; rps-0 (rpsa-1); rps-15; RPL3L; rpl-23; rps-2; RPS15A; rpl-4; rpl-25.1 (rpl-23A.1); rps-3; rps-16; rpl-5; rpl-24.1; rps-1 (rps-3A); rps-17; rpl-6; rpl-26; rps-4; rps-18; rsks-1; RPL7; rpl-27; RPS4Y1; RPS19; RPS6KB2; rpl-7A; RPL27A; rps-5; rps-20; rskn-1; rpl-2 (rpl-8); RPL28; rps-6; rps-21; RPS6KA2; rpl-9; RPL29; RPS7; rps-23; RPS6KA3; rpl-10 (rpl-10L); rpl-30; rps-8; rps-24; RPS6KA6; rpl-1 (rpl-10a); rpl-31; rps-9; RPS25; rpl-11.1; rpl-32; rps-10; RPS26; RPL12; rpl-34; rps-11; RPS27; rpl-13; rpl-35; rps-12; RPS27A; rpl-16 (rpl-13A); rpl-33 (rpl-35A); rps-13; RPS28; rpl-14; RPL36; rps-14; rps-29; rpl-15; RPL37; rps-30 (fau-1); rpl-17; rpl-43 (rpl-37A); rpl-18; rpl-38; rpl-20; RPL39; RPL19; ubq-2; RPL21; RPL41; RPL36A; deoxyribonuclease (rplp-0); rpa-1 (rplp-1); C37A2.7 (rplp-2.1); Y119C1B.4 (mrpl-19)

Gene products (62): rpl-31, rps-21, ubq-2, rpl-10a, rpl-23, fau-1, rpl-9, rps-3A, rps-4, rpl-30, rps-8, rsks-1, rpl-13A, rplp-2.1, rps-11, rps-14, rpl-23A.1, rps-3, rps-5, rps-16, rpl-8, rps-6, rpl-7A, rpl-11.1, rps-20, rpl-27, rplp-0, rps-2, rplp-1, rpl-35A, rps-10, rskn-1, rps-29, rps-12, rpl-32, rps-18, rpl-24, rpl-13, rps-9, rpl-3, rps-15, rpl-34, rpl-6, rpsa-1, rpl-14, rps-23, rpl-38, rpl-20, rpl-37A, rpl-10L, rps-24, rpl-18, rps-17, rpl-35, rpl-15, rpl-26, mrpl-19, rpl-17, rpl-22, rps-13, rpl-4, rpl-5

Diagram labels: Large (60S) Subunit; Small (40S) Subunit
Notes on components:
- rps-21: No E. coli homologue
- rps-30 (fau-1): No E. coli homologue
- RPS7: No E. coli homologue
- rps-1 (rps-3A): No E. coli homologue
- rps-4: No E. coli homologue
- rpl-30: Also known as L25e.
- rps-8: No E. coli homologue
- RPS25: No E. coli homologue
- C37A2.7 (rplp-2.1): E. coli L7/L12
- RPS27A: No E. coli homologue
- rps-6: No E. coli homologue
- RPL12: Also known as L16e. E. coli L11.
- rpa-1 (rplp-1): E. coli L7/L12
- rps-10: No E. coli homologue
- rps-12: No E. coli homologue
- rpl-32: Also known as S22e.
- RPS19: No E. coli homologue
- rps-24: Also known as L33e. No E. coli homologue.
- rps-17: No E. coli homologue
- RPS4Y1: No E. coli homologue
- RPS28: No E. coli homologue
- RPS26: No E. coli homologue
- RPS27: No E. coli homologue
- rpl-4: also known as L1e. No E. coli homologue